galactose oxidase
Rhea reaction RHEA:24160

Enzyme classification: EC 1.1.3.9, galactose oxidase
Equation: D-galactose + O2 = D-galacto-hexodialdose + H2O2
Left side:
- D-galactose [D-galactopyranose]: CHEBI:4139; formula C6H12O6, charge 0; SMILES OC[C@H]1OC(O)[C@H](O)[C@@H](O)[C@H]1O
- O2 [dioxygen]: CHEBI:15379; formula O2, charge 0; SMILES O=O
Right side:
- D-galacto-hexodialdose: CHEBI:16222; formula C6H10O6, charge 0; SMILES O=C[C@@H](O)[C@H](O)[C@H](O)[C@@H](O)C=O
- H2O2 [hydrogen peroxide]: CHEBI:16240; formula H2O2, charge 0; SMILES OO
Reaction SMILES (left to right): OC[C@H]1OC(O)[C@H](O)[C@@H](O)[C@H]1O.O=O>>O=C[C@@H](O)[C@H](O)[C@H](O)[C@@H](O)C=O.[H]OO[H]
Status: approved, chemically balanced.
Gene Ontology function: GO:0045480 galactose oxidase activity
Cross-references: MetaCyc GALACTOSE-OXIDASE-RXN; KEGG R01099
Comment: "Structure and mechanism of galactose oxidase: catalytic role of tyrosine 495." Reynolds M.P., Baron A.J., Wilmot C.M., Vinecombe E., Stevens C., Phillips S.E.V., Knowles P.F., McPherson M.J. J. Biol. Inorg. Chem. 2:327-335(1997)

Enzymes curated in Swiss-Prot (2 proteins, 2 organisms):
- Gibberella zeae (Wheat head blight fungus) (Fusarium graminearum): GAOA, Galactose oxidase (P0CS93)
- Gibberella zeae (strain ATCC MYA-4620 / CBS 123657 / FGSC 9075 / NRRL 31084 / PH-1) (Wheat head blight fungus) (Fusarium graminearum): GAOA, Galactose oxidase (I1S2N3)

Literature: PMID:7929198, PMID:13863403, PMID:15239055, PMID:17385891, PMID:15047910
